Candidate Homo sapiens genes, from OCR of the figure and alias matching: SLC7A11, METTL3, YTHDF2, ALKBH5, NFKBIA, CP, IGF2BP1, FTO, SNHG14, ATG7, WTAP, HK2

Caption: m6A modification plays a critical role in sepsis-associated organ injury, primarily involving sepsis-induced cardiomyopathy (SCM), acute lung injury (ALI), sepsis-associated encephalopathy (SAE), and acute kidney injury (AKI). In SCM, METTL3 exacerbates multi-organ dysfunction by promoting cardiomyocyte ferroptosis and NF-κB activation. In ALI, METTL3 augments m6A-IGF2BP2-dependent mitochondrial metabolic reprogramming to intensify ferroptosis while simultaneously regulating endothelial function through Trim59-mediated NF-κB inactivation, demonstrating high diagnostic and therapeutic value. In SAE, ALKBH5 inhibits NF-κB pathway activation to mitigate microglia-mediated neuroinflammation; IGF2BP1 may regulate microglial inflammatory responses by enhancing m6A methylation and stabilizing Gbp11/Cp mRNAs, emerging as a potential therapeutic target for microglial hyperactivation. In AKI, FTO ameliorates renal injury by suppressing autophagy, reducing RNA stability, and downregulating SNHG14 expression, whereas WTAP promotes LPS-induced inflammation and renal damage in HK-2 cells via NF-κB and JAK2/STAT3 pathway regulation. These findings highlight the significance of m6A regulators as potential therapeutic targets for combating sepsis-induced organ damage
Paper: Research advances in m6A methylation and sepsis. Lifan Zhang, et al. Front Cell Dev Biol. 2025 Nov 18;13(NA). PMC12669102, F3
Pathway figure: m6A modification plays a critical role in sepsis-associated organ injury, primarily involving sepsis-induced cardiomyopathy (SCM), acute lung injury (ALI), sepsis-associated encephalopathy (SAE), and acute kidney injury (AKI)
